S1pr2 (MGI:MGI:99569)
Organism: Mus musculus
Type: Gene Ontology causal activity model

Annotated activities:
- S1pr2 has G protein-coupled peptide receptor activity [sequence orthology: PMID 29453251]
- S1pr2 acts causally upstream of or within negative regulation of smooth muscle cell migration [sequence orthology: PMID 29453251]
- S1pr2 acts causally upstream of or within negative regulation of vascular associated smooth muscle cell proliferation [sequence orthology: PMID 29453251]
- S1pr2 acts causally upstream of or within negative regulation of excitatory postsynaptic potential [mutant phenotype: PMID 11553273]
- S1pr2 acts causally upstream of or within G protein-coupled receptor signaling pathway [sequence orthology: PMID 29453251]
- S1pr2 has sphingosine-1-phosphate receptor activity [sequence orthology: PMID 29453251]
Other statements:
- S1pr2 (located in plasma membrane) [sequence orthology: PMID 29453251]